Regulated operon: clpX
Species: Bacillus subtilis 168
Database: DBTBS 4.1

Genes
Genes Synonyms Direction Genome position Function COG ID
clpX
- 2884781..2886043 COG1219O

Operon evidence: Northern blotting (1.4 kb transcript)
Reference: Gerth U, et al. (1996), Serrano M, et al. (2001), Liu J, et al. (1999)

Promoters

Binding factor Regulation Location Absolute position Binding seq.(cis-element) Experimental evidence
CtsR Negative ND ND ND Kruger E, et al. (1998): DB
SigA Promoter -46:+4 2886119..2886168 AACACATTGTTACCGTCTTTTTGGAAAGTATGGTAAAATGCAATACATAC Gerth U, et al. (1998): PE

Terminator

Terminator sequence Absolute position Position from stop codon Free energy [kcal/mol] Downstream of
ACAAACCTCCTGAGTGGTAACACTCAGGAGGTTTTTTTGCATGCAA
     >>>>>>>>>>>    <<<<<<<<<<<
2884742..2884767
14..39
-24.9
clpX
